Organism: Staphylococcus aureus (strain N315)

Sub-pathway: S-adenosyl-L-methionine from L-methionine
Step 1 of 1: S-adenosylmethionine synthase, gene metK (SA1608), UniProt P66767, EC 2.5.1.6
  L-methionine + ATP + H2O = S-adenosyl-L-methionine + phosphate + diphosphate [RHEA:21080]
  Cofactors: Mg(2+), K(+)
  Location: Cytoplasm
  Evidence for the pathway: by sequence model

Pathway: S-adenosyl-L-methionine biosynthesis (amino-acid biosynthesis) in Staphylococcus aureus (strain N315).
